Candidate Homo sapiens genes, from OCR of the figure and alias matching: ID2, TRIM5, PIK3C2B, STAT1, CCR7, IL6ST, SELL, RUNX3, STAT4, BCL6, CD74, IFNG, BCR, CD4, IL7R, ICOS, IL21R, CD2, IL2RA, CD69, EOMES, IL21, IL15, IL4

Caption: A) Bar graph showing the average fold change in gene expression between R and NR for CD4 T cells (top), pTfh (middle), and non-pTfh (bottom) using fold change cutoff >1.5. Red bars correspond to gene expression that was higher in R compared to NR and Green bars indicate higher gene expression in NR compared to R. B) Gene networks were generated using Ingenuity Pathway Analysis (IPA) software and combined DEGs from the 3 cell types in (A) as input. Colors in the network are defined as follows: red indicates up-regulation in R vs NR, green indicates up-regulation in NR vs R, and white indicates the molecule was added from the Ingenuity Knowledge Base. Solid lines indicate direct interaction and dashed lines indicate indirect interaction. C) The top 5 upstream regulators were determined using IPA software and combined DEGs from the 3 cell types in (A) as input. The overlap p-values show statistically significant overlap by Fisher’s exact test between dataset genes and the genes that are known to be regulated by a particular molecule.
Paper: Induction of IL-21 in Peripheral T Follicular Helper cells is Indicator of Influenza Vaccine Response in Previously Vaccinated HIV-Infected Pediatric Cohort. Lesley R. de Armas, et al. J Immunol. ;198(5):1995-2005. PMC5322168, F4
Pathway figure: Induction of IL-21 in Peripheral T Follicular Helper cells is Indicator of Influenza Vaccine Response in Previously Vaccinated HIV-Infected Pediatric Cohort
